CGAS/STING activity
Role of cGAS/STING pathway in aging and sexual dimorphism in diabetic kidney disease. Sherif Khedr, et al. JCI Insight. 2024 Nov 26;10(1). PMC11721291, F7

The results of this study are summarized schematically for male (A) and female (B) T2DN rats. The old male renal tissue showed clear signs of increased cGAS/STING pathway activity, with an elevation in IFN causing a significant inflammatory cell recruitment in comparison with their age-matched counterpart sex

Possible Homo sapiens genes, matched automatically to the figure's text: IRF3, CGAS, TREX1
